Organism: Shewanella loihica (strain ATCC BAA-1088 / PV-4)

Member: 3-hydroxydecanoyl-[acyl-carrier-protein] dehydratase, gene fabA (Shew_1817), UniProt A3QDY5, EC 4.2.1.59, 5.3.3.14
  a (3R)-hydroxyacyl-[ACP] = a (2E)-enoyl-[ACP] + H2O [RHEA:13097]
  (3R)-hydroxydecanoyl-[ACP] = (2E)-decenoyl-[ACP] + H2O [RHEA:41860]
  (2E)-decenoyl-[ACP] = (3Z)-decenoyl-[ACP] [RHEA:23568]
  Location: Cytoplasm
  Evidence for the pathway: by sequence model
Member: Enoyl-[acyl-carrier-protein] reductase [NADH], gene fabV (Shew_2503), UniProt A3QFX1, EC 1.3.1.9
  a 2,3-saturated acyl-[ACP] + NAD(+) = a (2E)-enoyl-[ACP] + NADH + H(+) [RHEA:10240]
  Function: Involved in the final reduction of the elongation cycle of fatty acid synthesis (FAS II). Catalyzes the reduction of a carbon-carbon double bond in an enoyl moiety that is covalently linked to an acyl carrier protein (ACP).
  Evidence for the pathway: by sequence model

Pathway: fatty acid biosynthesis (lipid metabolism) in Shewanella loihica (strain ATCC BAA-1088 / PV-4).
